Galactosylceramides
Rattus norvegicus, Comparative Toxicogenomics Database, MeSH D005699

Effects on cell and tissue processes:
- [Tobacco Smoke Pollution affects lipid homeostasis] which results in increased abundance of Galactosylceramides, in Lung (PMID 29545142)
